O-Alkylglycerone
KEGG compound C02446

[Properties]
Formula: C3H5O3R

[Reactions]
ATP + O-Alkylglycerone <=> ADP + O-Alkylglycerone phosphate (R03944, EC 2.7.1.84)

[Comment]
Generic compound in reaction hierarchy

[Cross-references]
PubChem: 5468
ChEBI: 17567
